Organism: Homo sapiens

Receptors in cell-cell communication lists:
1. CHRNA5 (Neuronal acetylcholine receptor subunit alpha-5): listed by MEBOCOST; metabolite transporter; PMID 29944862
2. GABRA1 (Gamma-aminobutyric acid receptor subunit alpha-1): listed by MetaLinksDB; metabolite inhibition; score 962; metabolite activation
3. GABRA2 (Gamma-aminobutyric acid receptor subunit alpha-2): listed by MetaLinksDB; metabolite inhibition; score 944
4. GABRA4 (Gamma-aminobutyric acid receptor subunit alpha-4): listed by MetaLinksDB; metabolite inhibition; score 926
5. GABRA5 (Gamma-aminobutyric acid receptor subunit alpha-5): listed by MetaLinksDB; metabolite inhibition; score 922
6. GABRA6 (Gamma-aminobutyric acid receptor subunit alpha-6): listed by MetaLinksDB; metabolite inhibition; score 922
7. GABRE (Gamma-aminobutyric acid receptor subunit epsilon): listed by MetaLinksDB; metabolite inhibition; score 913
8. GABRG1 (Gamma-aminobutyric acid receptor subunit gamma-1): listed by MetaLinksDB; metabolite inhibition; score 959
9. GLRA1 (Glycine receptor subunit alpha-1): listed by MetaLinksDB; metabolite activation; score 815
10. GLRA2 (Glycine receptor subunit alpha-2): listed by MetaLinksDB; metabolite activation; score 800
11. GRIN1 (Glutamate receptor ionotropic, NMDA 1): listed by MetaLinksDB; metabolite inhibition; score 967; metabolite activation
12. GRIN3A (Glutamate receptor ionotropic, NMDA 3A): listed by MetaLinksDB; metabolite inhibition; score 898; metabolite activation
13. HTR3A (5-hydroxytryptamine receptor 3A): listed by MetaLinksDB; metabolite activation; score 975
14. ITGAM (Integrin alpha-M): listed by MetaLinksDB; metabolite inhibition; score 903
15. KCNJ1 (ATP-sensitive inward rectifier potassium channel 1): listed by MetaLinksDB; metabolite activation; score 688
16. KCNJ11 (ATP-sensitive inward rectifier potassium channel 11): listed by MetaLinksDB; metabolite activation; score 722
17. KCNJ12 (ATP-sensitive inward rectifier potassium channel 12): listed by MetaLinksDB; metabolite activation; score 786
18. KCNJ13 (Inward rectifier potassium channel 13): listed by MetaLinksDB; metabolite activation; score 688
19. KCNJ14 (ATP-sensitive inward rectifier potassium channel 14): listed by MetaLinksDB; metabolite activation; score 688
20. KCNJ15 (ATP-sensitive inward rectifier potassium channel 15): listed by MetaLinksDB; metabolite activation; score 688
21. KCNJ16 (Inward rectifier potassium channel 16): listed by MetaLinksDB; metabolite activation; score 688
22. KCNJ2 (Inward rectifier potassium channel 2): listed by MetaLinksDB; metabolite activation; score 804
23. KCNJ3 (G protein-activated inward rectifier potassium channel 1): listed by MetaLinksDB; metabolite inhibition; score 978; metabolite activation
24. KCNJ4 (Inward rectifier potassium channel 4): listed by MetaLinksDB; metabolite activation; score 786
25. KCNJ5 (G protein-activated inward rectifier potassium channel 4): listed by MetaLinksDB; metabolite inhibition; score 994; metabolite activation
26. KCNJ8 (ATP-sensitive inward rectifier potassium channel 8): listed by MetaLinksDB; metabolite activation; score 688
27. KCNJ9 (G protein-activated inward rectifier potassium channel 3): listed by MetaLinksDB; metabolite activation; score 964
28. OPRM1 (Mu-type opioid receptor): listed by MetaLinksDB; metabolite inhibition; score 976
29. SLC29A1 (Equilibrative nucleoside transporter 1): listed by MetaLinksDB; metabolite inhibition; score 975
30. SLC2A4 (Solute carrier family 2, facilitated glucose transporter member 4): listed by MetaLinksDB; metabolite inhibition; score 902
31. SLC6A3 (Sodium-dependent dopamine transporter): listed by MetaLinksDB; metabolite inhibition; score 913

Ligand: Ethanol